An allantoin-inducible glyoxylate utilization pathway in Pseudomonas aeruginosa
An allantoin-inducible glyoxylate utilization pathway in Pseudomonas aeruginosa. Susannah L. Parkhill, et al. Microbiology (Reading). 2025;171(12). PMC12694930, F1

Allantoin metabolism in P. aeruginosa. (a) Putative pathway of purine degradation to glyoxylate in P. aeruginosa. Note that not all of the enzymes in this pathway have been biochemically characterized and are proposed based on amino acid similarity with those from other organisms. (b) Genetic context of the ORFs involved in purine degradation in P. aeruginosa. Blue, ORFs involved in the conversion of glyoxylate to 2-phosphoglycerate (investigated in the current work); green, ORFs predicted to encode enzymes involved in the purine/allantoin degradation pathway shown in (a); red, regulatory proteins; orange, ORFs encoding enzymes involved in glycolate oxidation; white, other. The two rows of ORFs represent one contiguous sequence. Diagram not to scale. (c) Proposed pathway of glyoxylate metabolism catalysed by the gcl cluster ORFs [shown in blue here and in (b)]
